PKA/PKA like catalytic (KPKA/PKA like catalytic)
Signalling relations curated in SPIKE. Organism: Homo sapiens.

Family with members: PRKX, PKA catalytic subunit [cytosol]